Possible Homo sapiens genes, matched automatically to the figure's text: OAS2, PSAP, SRM, TRAPPC3, SET, SETD7, CAPZA2, CRELD2, CUL3, MMP19, CCND2, CHD4, BCCIP, RNH1, DDB1, FABP3, PTK7, UTRN, CRYM, DDX21, SRGAP1, MTHFD2, ATIC, CACYBP, MAGED2, SCD, PUF60, CD200, ACACA, FOCAD, FASN, GMPS, DPYSL3, ELAC2, HSPBP1, FLRT2, ATXN10, ACSL3, NUP210, STXBP2, UMPS, PPID, KPNA2, GALE, ACADVL, XPOT, RPS10, REXO2, EGFR, IPO7, TXNL1, MVD, CMBL, KCTD14, RPL31, ACOT7, TBCD, BTF3, GNA14, RCC2, CTH, TXNDC17, EIF6, SFRP4, PFKM, DHRS9, PFAS, ARHGAP1, PDCD4, NAA15
Possible Mus musculus genes, matched automatically to the figure's text: Oas2, Psap, Srm, Trappc3, Set, Setd7, Capza2, Creld2, Cul3, Mmp19, Ccnd2, Chd4, Bccip, Rnh1, Ddb1, Fabp3, Ptk7, Utrn, Crym, Ddx21, Srgap1, Mthfd2, Atic, Cacybp, Maged2, Puf60, Cd200, Acaca, Focad, Fasn, Gmps, Dpysl3, Elac2, Hspbp1, Flrt2, Atxn10, Acsl3, Nup210, Stxbp2, Umps, Ppid, Kpna2, Gale, Acadvl, Xpot, Rps10, Rexo2, Egfr, Ipo7, Txnl1, Mvd, Cmbl, Kctd14, Rpl31, Acot7, Tbcd, Btf3, Gna14, Rcc2, Cth, Txndc17, Eif6, Sfrp4, Pfkm, Dhrs9, Pfas, Arhgap1, Pdcd4, Naa15

Caption: Interaction network of proteins overexpressed in in vitro matured cumulus complexes (interaction confidence: high (> 0.7), database matches n = 116). Enriched KEGG pathways in this group of proteins are metabolic pathways (red nodes, pathway ID 01100; n = 23; false discovery rate 3.6e− 05), aminoacyl-tRNA biosynthesis (blue nodes, pathway ID 00970; n = 5; false discovery rate 0.0006), fatty acid metabolism (green nodes, pathway ID 01212; n = 5; false discovery rate 0.0007) and fatty acid biosynthesis (yellow nodes, pathway ID 00061, n = 2, false discovery rate 0.04)
Paper: Analysis of the equine “cumulome” reveals major metabolic aberrations after maturation in vitro. Jasmin Walter, et al. BMC Genomics. 2019;20:588. PMC6637639, F2
Pathway figure: Interaction network of proteins overexpressed in in vitro matured cumulus complexes (interaction confidence: high (> 0.7), database matches n = 116)
